Pseudohypoparathyroidism, acrodysostosis, progressive osseous heteroplasia: different names for the same spectrum of diseases?
Pseudohypoparathyroidism, acrodysostosis, progressive osseous heteroplasia: different names for the same spectrum of diseases?. Francesca Marta Elli, et al. Endocrine. 2021;72(3):611-618. PMC8159830, F1

The PTH/PTHrP signaling pathway and associated iPPSD diseases. The figure show proteins involved in the cAMP-dependent intracellular signaling pathway, whose encoding genes, if mutated, are the cause of the reported diseases: the PTH/PTHRP receptor (PTH1R), Gsα (GNAS), protein kinase regulatory subunit type 1A (PKAR1A), the phosphodiesterase 4D (PDE4D) and the phosphodiesterase A3A (PDE3A)

Automatic matches of the figure's words to Homo sapiens gene names (unchecked): PTH, PTRH2, PTHLH, GNAO1, GNAI1, GNAI2, GNAI3, GNAT1, GNAT2, GNAT3, GNAZ, GNAS, GNAL, GNAQ, GNA11, GNA14, GNA15, GNA12, GNA13, MTG1, ATP8A2, DAG1, APOBEC3A, APOBEC3A_B, APRT, MFAP1
